The DnaJ Homolog (DnaJ) Family (TC 8.A.192)

Transporter Classification Database family. Class 8: Accessory Factors Involved in Transport; subclass 8.A: Auxiliary transport proteins.

The DnaJ Homolog (DnaJ) Family The DnaJ family members are found in several TC families: 1.P.1, 3.A.16, 3.A.30 and 3.A.5. These proteins are chaparone proteins that often function with DnaK (Barriot et al. 2020). Mutations in DNAJC5/CSPalpha are associated with adult neuronal ceroid lipofuscinosis (ANCL), a dominant-inherited neurodegenerative disease featuring lysosome-derived autofluorescent storage materials (AFSMs) termed lipofuscin. Functionally, DnaJC5 has been implicated in chaperoning synaptic proteins and in misfolding-associated protein secretion (Lee et al. 2022).